Reaction: a 1-acyl-2-hexadecanoyl-glycerolipid (MNXM151676) + 2 H(+) (MNXM1) + 2 Reduced-ferredoxins (MNXM681091) + O2 (MNXM735438) = 2 Oxidized-ferredoxins (MNXM588581) + a 1-acyl-2-[(9Z)-hexadecenoyl]-glycerolipid (MNXM729157) + 2 H2O (WATER)
Mass and charge balanced.
Compounds:
- a 1-acyl-2-hexadecanoyl-glycerolipid (MNXM151676; chebi:86999), C20H36O5*2, charge 0, SMILES [*]OC[C@@H](COC([*])=O)OC(=O)CCCCCCCCCCCCCCC
- H(+) (MNXM1; mnx:PROTON), H, charge 1, SMILES [H+]
- Reduced-ferredoxins (MNXM681091; seedM:cpd28082), Fe2S2*8, charge 5, SMILES [*][*][Fe+2]1([*][*])S[Fe+3]([*][*])([*][*])S1
- O2 (MNXM735438; chebi:15379), O2, charge 0, SMILES O=O
- Oxidized-ferredoxins (MNXM588581; seedM:cpd27757), Fe2S2*8, charge 6, SMILES [*][*][Fe+3]1([*][*])S[Fe+3]([*][*])([*][*])S1
- a 1-acyl-2-[(9Z)-hexadecenoyl]-glycerolipid (MNXM729157; chebi:87003), C20H34O5*2, charge 0, SMILES [*]OC[C@@H](COC([*])=O)OC(=O)CCCCCCC/C=C\CCCCCC
- H2O (WATER; mnx:WATER), H2O, charge 0, SMILES [H]O[H]

The same reaction in each source database:
- ModelSEED: O2 + 2 H+ + 2 Reduced-ferredoxins + 1-acyl-2-palmitoyl-glycerolipids = 2 H2O + 2 Oxidized-ferredoxins + 1-acyl-2-palmitoleoyl-glycerolipids

Names: sn-2 palmitoyl-lipid 9-desaturase
EC numbers: 1.14.19.27 (sn-2 palmitoyl-lipid 9-desaturase)
Source identifiers: ModelSEED rxn40932
MetaNetX MNXR183749
